EC 2.1.1.365: MMP 1-O-methyltransferase

Other names: 3-O-methylmannose polysaccharide 1-O-methyltransferase
Class: Transferases (EC 2.-.-.-) > Transferring one-carbon groups (EC 2.1.-.-) > Methyltransferases (EC 2.1.1.-)
Reaction catalysed:
- 3,3'-di-O-methyl-4alpha-mannobiose + S-adenosyl-L-methionine = 1,3,3'-tri-O-methyl-4alpha-mannobiose + S-adenosyl-L-homocysteine + H(+)
Rhea reactions: 3,3'-di-O-methyl-4alpha-mannobiose + S-adenosyl-L-methionine = 1,3,3'-tri-O-methyl-4alpha-mannobiose + S-adenosyl-L-homocysteine + H(+) (RHEA:62408)
Comments:
- Requires Mg(2+).
- The enzyme, characterized from the bacterium Mycolicibacterium hassiacum, participates in the biosynthesis of 3-O-methylmannose polysaccharides (MMP), which are intracellular polymethylated polysaccharides implicated in the modulation of fatty acid metabolism in non-tuberculous mycobacteria.
- The methylation catalyzed by this enzyme was shown to block the reducing end of 3,3'-di-O-methyl-alpha-mannobiose, a probable early precursor of the 3-O-methylmannose polysaccharides.
Cofactors recorded on its proteins: Mg(2+) (1)

Swiss-Prot proteins (1 in 1 organisms):
- Mycolicibacterium hassiacum (strain DSM 44199 / CIP 105218 / JCM 12690 / 3849) (Mycobacterium hassiacum): meT1 (K5B7F3)
